Figure illustrates the proposed mechanisms by which ISL exerts its antitumor effects in oral cancer
Correction: Targeting digestive system cancers with isoliquiritigenin: a comprehensive review of antitumor mechanisms. Zhichun Li, et al. Front Pharmacol. 2025 Oct 22;16(NA). PMC12587428, F2

The figure illustrates the proposed mechanisms by which ISL exerts its antitumor effects in oral cancer. ISL promotes survivin degradation by inhibiting the Akt-Wee1-CDK1 signaling pathway. It also suppresses tumor growth and enhances chemosensitivity by downregulating drug resistance - associated proteins. Moreover, its derivative S-ISL exhibits antitumor activity by modulating apoptosis- and metastasis-related proteins, including Bcl-2 and Bax, and by reducing ROS production. In addition, ISL can disrupt DNA repair mechanisms, inducing cell cycle arrest and apoptosis, thereby inhibiting tumor proliferation

Candidate Homo sapiens genes, from OCR of the figure and alias matching: CDK1, WEE1, ABCG2, CD44, BCL2, BAX, ATM, ATR
